Relations of Homo sapiens USP53 in Comparative Toxicogenomics Database, through Pathway Commons
Pathway Commons computed the links between genes from records about chemicals. Many just mean that two genes share a chemical or a treatment in the cited papers.

USP53 has its expression controlled by INS [PMID 28628672]; PIK3CA [PMID 20453058].
USP53 has its state changed by AQP7 [PMID 11972053, 32406909]; AQP9 [PMID 11972053, 19341753, 32406909]; AS3MT [PMID 28537708, 32406909]; CTSL [PMID 23968587, 32406909]; GSTO1 [PMID 16930657, 32406909]; PNP [PMID 12928150, 19248796, 32406909]; SLCO1B1 [PMID 16479312, 32406909].
USP53 is affected by 2,2',4,4'-Tetrabromodiphenyl ether [PMID 31173147]; 2,2',5,5'-tetrachlorobiphenyl [PMID 36804509]; 2,3,7,8-tetrachlorodibenzodioxine [PMID 20106945, 21570461, 22574217, 28213091]; 3-isobutyl-1-methyl-7H-xanthine [PMID 28628672]; 4,4'-sulfonyldiphenol [PMID 28628672]; CGP 52608 [PMID 28238834]; Copper [PMID 20971185]; N(alpha)-methyl-L-tryptophan [PMID 31054353]; aflatoxin B1 [PMID 27153756]; all-trans-retinoic acid [PMID 21934132]; arsenite(3-) [PMID 32406909]; benzo[a]pyrene [PMID 27901495]; bisphenol A [PMID 28628672, 29275510, 31601247]; bortezomib [PMID 20977926]; calcitriol [PMID 26485663]; carbamazepine [PMID 25979313]; cisplatin [PMID 27392435, 27594783]; dexamethasone [PMID 25047013, 28628672]; diallyl trisulfide [PMID 34995734]; dicrotophos [PMID 28302478]; ethanol [PMID 23378141]; folic acid [PMID 17320366, 23378141]; formaldehyde [PMID 20655997]; indometacin [PMID 28628672]; melphalan [PMID 22363485].
USP53 is affected by methylmercury chloride [PMID 23179753, 27188386, 28001369]; paracetamol [PMID 26690555, 33387578]; progesterone [PMID 21540246]; silicon dioxide [PMID 25895662]; sodium arsenite [PMID 34032870, 37682722]; testosterone [PMID 33359661]; trichostatin A [PMID 26705709]; urethane [PMID 28818685]; valproic acid [PMID 17292431, 25979313, 28001369]; vorinostat [PMID 27188386].
USP53 is in a complex with G3BP1; RORA.